3,5-diiodo-L-thyronine (cpd22928) in ModelSEED biochemistry

formula C15H13I2NO4, charge 0, mass 525.0; SMILES [NH3+][C@@H](Cc1cc(I)c(Oc2ccc(O)cc2)c(I)c1)C(=O)[O-]; InChIKey ZHSOTLOTTDYIIK-ZDUSSCGKSA-N

Synonyms: 3,5-diiodothyronine; L-3,5-diiodothyronine

MetaCyc CPD-11396

Formed in:
- T3 + Donor-H2 <=> H+ + I- + Acceptor + 3,5-diiodo-L-thyronine (rxn22331)
Consumed in:
- 3,5-diiodo-L-thyronine + Donor-H2 <=> H+ + I- + Acceptor + 3-monoiodo-L-thyronine (rxn22332, EC 1.97.1.11)